Ortholog: Orthopoxvirus myristoylated protein G9
KEGG ortholog K24603
Symbol: G9R

[Pathways]
* Virion - Orthopoxvirus (map03268)

[Functional classification]
* KEGG Orthology (KO) > Brite Hierarchies > Viral protein families > Viral proteins
* KEGG Orthology (KO) > Brite Hierarchies > Viral protein families > Viral fusion proteins
* Viral proteins > dsDNA viruses > Poxviridae
* Viral fusion proteins > Unclassified viral fusion proteins > Poxviridae

[References]
* Meis RJ and Condit RC. Genetic and molecular biological characterization of a vaccinia virus gene which renders the virus dependent on isatin-beta-thiosemicarbazone (IBT). Virology 182:442-54 (1991) PMID:2024483
* Ojeda S et al. Vaccinia virus G9 protein is an essential component of the poxvirus entry-fusion complex. J Virol 80:9822-30 (2006) doi:10.1128/JVI.00987-06
